Pathway: malonyl-CoA biosynthesis
Organism: Pediococcus pentosaceus (strain ATCC 25745 / CCUG 21536 / LMG 10740 / 183-1w)

Class: Lipid metabolism

Sub-pathway: malonyl-CoA from acetyl-CoA
Step 1 of 1: Acetyl-coenzyme A carboxylase carboxyl transferase subunit beta, gene accD (PEPE_0863), UniProt Q03FV0, EC 2.1.3.15
  N(6)-carboxybiotinyl-L-lysyl-[protein] + acetyl-CoA = N(6)-biotinyl-L-lysyl-[protein] + malonyl-CoA [RHEA:54728]
  Cofactors: Zn(2+)
  Location: Cytoplasm
  Evidence for the pathway: by sequence model
